Curated chemical-gene interactions, Comparative Toxicogenomics Database (part 3 of 5)
Organism: Homo sapiens

- the compound inhibits the reaction [perfluorooctane sulfonic acid results in increased expression of MAPK8 mRNA] (PMID 36988283)
- the compound inhibits the reaction [perfluorooctane sulfonic acid results in increased phosphorylation of MAPK8 protein] (PMID 36988283)
- [the compound co-treated with moringin] results in increased expression of MAPKAP1 mRNA (PMID 30096889)
- [the compound co-treated with moringin] results in decreased expression of MCL1 mRNA (PMID 30096889)
- [the compound results in increased expression of MIR1972-2 mRNA] which results in decreased expression of MYCN mRNA (PMID 30713602)
- [the compound results in increased expression of MIR1972-2 mRNA] which results in decreased expression of SIRT2 mRNA (PMID 30713602)
- 2-(2-amino-3-methoxyphenyl)-4H-1-benzopyran-4-one inhibits the reaction [the compound results in increased expression of MITF mRNA] (PMID 28601556)
- SB 203580 inhibits the reaction [the compound results in increased expression of MITF mRNA] (PMID 28601556)
- [Cuprizone co-treated with the compound] results in decreased expression of MMP10 protein (PMID 34122009)
- [the compound co-treated with Dronabinol] results in increased expression of MMP2 mRNA (PMID 37567336)
- the compound inhibits the reaction [TNF protein results in increased expression of MMP7 mRNA] (PMID 31250491)
- [the compound co-treated with Dronabinol] results in increased expression of MMP9 mRNA (PMID 37567336)
- the compound inhibits the reaction [TNF protein results in increased expression of MMP9 mRNA] (PMID 31250491)
- the compound inhibits the reaction [TNF protein results in increased secretion of MMP9 protein] (PMID 31250491)
- [the compound co-treated with moringin] results in decreased expression of MPRIP mRNA (PMID 30096889)
- [Dronabinol co-treated with the compound] results in increased expression of MT1E mRNA (PMID 26504004)
- [Dronabinol co-treated with the compound] results in increased expression of MT1F mRNA (PMID 26504004)
- [Dronabinol co-treated with the compound] results in increased expression of MT1G mRNA (PMID 26504004)
- [Dronabinol co-treated with the compound] results in increased expression of MT1H mRNA (PMID 26504004)
- [Dronabinol co-treated with the compound] results in increased expression of MT1M mRNA (PMID 26504004)
- [Dronabinol co-treated with the compound] results in increased expression of MT1X mRNA (PMID 26504004)
- [Cuprizone co-treated with the compound] results in decreased expression of MTDH protein (PMID 34122009)
- Acetylcysteine inhibits the reaction [the compound results in decreased phosphorylation of MTOR protein] (PMID 36810933)
- [the compound co-treated with moringin] results in increased expression of MTOR mRNA (PMID 30096889)
- the compound results in decreased expression of and results in decreased phosphorylation of MTOR protein (PMID 37625625)
- the compound results in decreased phosphorylation of and results in decreased expression of MTOR protein modified form (PMID 34575494)
- [the compound co-treated with moringin] results in increased expression of MYC mRNA (PMID 30096889)
- [the compound co-treated with moringin] results in increased expression of MYL12B mRNA (PMID 30096889)
- [the compound co-treated with moringin] results in increased expression of NAA10 mRNA (PMID 30096889)
- [the compound co-treated with moringin] results in increased expression of NCL mRNA (PMID 30096889)
- [the compound co-treated with moringin] results in increased expression of NDUFA6 mRNA (PMID 30096889)
- [the compound co-treated with moringin] results in increased expression of NES protein (PMID 30096889)
- [the compound co-treated with moringin] results in decreased expression of NFIL3 mRNA (PMID 30096889)
- [the compound co-treated with moringin] results in decreased expression of NFKB1 mRNA (PMID 30096889)
- [Oxygen co-treated with Ozone co-treated with the compound] results in decreased expression of NFKB2 mRNA (PMID 32992648)
- [the compound co-treated with moringin] results in increased expression of NFKBIA mRNA (PMID 30096889)
- 2-chloro-5-nitrobenzanilide inhibits the reaction [the compound inhibits the reaction [Lipopolysaccharides results in increased expression of NLRP3 protein]] (PMID 34269108)
- the compound inhibits the reaction [Lipopolysaccharides results in increased expression of NLRP3 protein] (PMID 34269108)
- iodopravadoline inhibits the reaction [the compound results in decreased expression of NLRP3 protein] (PMID 27932991)
- Rimonabant inhibits the reaction [the compound results in decreased expression of NLRP3 protein] (PMID 27932991)
- [Cuprizone co-treated with the compound] results in decreased expression of NME2 protein (PMID 34122009)
- the compound inhibits the reaction [perfluorooctane sulfonic acid results in increased expression of NOX4 mRNA] (PMID 36988283)
- the compound inhibits the reaction [perfluorooctane sulfonic acid results in increased expression of NOX4 protein] (PMID 36988283)
- [the compound co-treated with moringin] results in decreased expression of NRAS mRNA (PMID 30096889)
- [Cuprizone co-treated with the compound] results in decreased expression of NSDHL protein (PMID 34122009)
- [Cuprizone co-treated with the compound] results in increased expression of NUP214 protein (PMID 34122009)
- NUPR1 protein affects the reaction [the compound results in decreased expression of XIAP protein] (PMID 31699976)
- [Cuprizone co-treated with the compound] results in increased expression of NXF1 protein (PMID 34122009)
- [Cuprizone co-treated with the compound] results in increased expression of OAT protein (PMID 34122009)
- [Cuprizone co-treated with the compound] results in decreased expression of PARK7 protein (PMID 34122009)
- [the compound co-treated with moringin] results in decreased expression of PARP1 mRNA (PMID 30096889)
- [the compound co-treated with moringin] results in decreased expression of PCK2 mRNA (PMID 30096889)
- [Cuprizone co-treated with the compound] results in decreased expression of PDIA6 protein (PMID 34122009)
- [Cuprizone co-treated with the compound] results in decreased expression of PEBP1 protein (PMID 34122009)
- [the compound co-treated with Dronabinol] results in increased expression of PGF mRNA (PMID 37567336)
- [the compound co-treated with moringin] results in decreased expression of PIDD1 mRNA (PMID 30096889)
- [the compound co-treated with moringin] results in decreased expression of PIK3CA mRNA (PMID 30096889)
- [the compound co-treated with moringin] results in decreased expression of PIK3CB mRNA (PMID 30096889)
- [Oxygen co-treated with Ozone co-treated with the compound] results in decreased expression of PIK3CB mRNA (PMID 32992648)
- [the compound co-treated with moringin] results in decreased expression of PIK3CD mRNA (PMID 30096889)
- [Oxygen co-treated with Ozone co-treated with the compound] results in decreased expression of PIK3CD mRNA (PMID 32992648)
- [Oxygen co-treated with Ozone co-treated with the compound] results in decreased expression of PIK3R1 mRNA (PMID 32992648)
- [Oxygen co-treated with Ozone co-treated with the compound] results in decreased expression of PIK3R2 mRNA (PMID 32992648)
- the compound inhibits the reaction [TNF protein results in increased expression of PLAT mRNA] (PMID 31250491)
- the compound inhibits the reaction [TNF protein results in increased expression of PLAUR mRNA] (PMID 31250491)
- [Cuprizone co-treated with the compound] results in decreased expression of PLPBP protein (PMID 34122009)
- [the compound co-treated with moringin] results in increased expression of PMAIP1 mRNA (PMID 30096889)
- the compound analog binds to and results in increased activity of PPARG protein (PMID 30382123)
- the compound results in increased expression of and affects the localization of PPARG protein (PMID 23220503, 30007266)
- N-(2-cyclohexyloxy-4-nitrophenyl)methanesulfonamide inhibits the reaction [the compound affects the localization of PPARG protein] (PMID 23220503)
- [Cuprizone co-treated with the compound] results in decreased expression of PPME1 protein (PMID 34122009)
- [the compound co-treated with moringin] results in increased expression of PPP1CA mRNA (PMID 30096889)
- [Cuprizone co-treated with the compound] results in decreased expression of PPP1R14B protein (PMID 34122009)
- [Dronabinol co-treated with the compound] results in increased expression of PPP1R15A mRNA (PMID 26504004)
- [the compound co-treated with moringin] results in decreased expression of PRDX4 mRNA (PMID 30096889)
- [the compound co-treated with moringin] results in increased expression of PRKAA1 mRNA (PMID 30096889)
- [the compound co-treated with moringin] results in decreased expression of PRKACA mRNA (PMID 30096889)
- [PSEN1 protein affects the susceptibility to the compound] which affects the expression of PRKACB mRNA (PMID 33096116)
- [the compound co-treated with moringin] results in increased expression of PRKAG1 mRNA (PMID 30096889)
- [the compound co-treated with moringin] results in increased expression of PRKAG2 mRNA (PMID 30096889)
- [Cuprizone co-treated with the compound] results in decreased expression of PRKAR2A protein (PMID 34122009)
- the compound inhibits the reaction [[Medroxyprogesterone Acetate co-treated with Cyclic AMP] results in increased expression of PRL mRNA] (PMID 31953017)
- the compound inhibits the reaction [[Medroxyprogesterone Acetate co-treated with Estradiol co-treated with Colforsin] results in increased expression of PRL mRNA] (PMID 31154070)
- the compound inhibits the reaction [[Medroxyprogesterone Acetate co-treated with Estradiol co-treated with Colforsin] results in increased secretion of PRL protein] (PMID 31154070)
- [Cuprizone co-treated with the compound] results in increased expression of PRPF19 protein (PMID 34122009)
- [Cuprizone co-treated with the compound] results in decreased expression of PRPF6 protein (PMID 34122009)
- [the compound co-treated with moringin] results in increased expression of PRPS1 mRNA (PMID 30096889)
- [Dronabinol co-treated with the compound] results in increased expression of PSAT1 mRNA (PMID 26504004)
- PSEN1 protein affects the susceptibility to the compound (PMID 33096116)
- [PSEN1 protein affects the susceptibility to the compound] which affects the expression of RAB7B mRNA (PMID 33096116)
- [Cuprizone co-treated with the compound] results in decreased expression of PSMB5 protein (PMID 34122009)
- [the compound co-treated with moringin] results in decreased expression of PTEN mRNA (PMID 30096889)
- [Dronabinol co-treated with the compound] results in increased expression of PTGS2 mRNA (PMID 26504004)
- [Cuprizone co-treated with the compound] results in decreased expression of QTRT2 protein (PMID 34122009)
- [Cuprizone co-treated with the compound] results in decreased expression of RAB11B protein (PMID 34122009)
- [Cuprizone co-treated with the compound] results in increased expression of RAB6B protein (PMID 34122009)
- the compound inhibits the reaction [TNF protein results in increased expression of RAC1 mRNA] (PMID 31250491)
- [Oxygen co-treated with Ozone co-treated with the compound] results in decreased expression of RAC1 mRNA (PMID 32992648)
- [Oxygen co-treated with Ozone co-treated with the compound] results in decreased expression of RAF1 mRNA (PMID 32992648)
- [the compound co-treated with moringin] results in decreased expression of RBL2 mRNA (PMID 30096889)
- [Cuprizone co-treated with the compound] results in decreased expression of RCN3 protein (PMID 34122009)
- [Oxygen co-treated with Ozone co-treated with the compound] results in decreased expression of REL mRNA (PMID 32992648)
- [the compound co-treated with moringin] results in increased expression of RELA mRNA (PMID 30096889)
- the compound promotes the reaction [RELA protein binds to RELA promoter] (PMID 33864076, 33864076)
- SN50 peptide inhibits the reaction [the compound results in increased localization of RELA protein] (PMID 33864076)
- [Oxygen co-treated with Ozone co-treated with the compound] results in decreased expression of RELB mRNA (PMID 32992648)
- [Oxygen co-treated with Ozone] inhibits the reaction [the compound results in increased expression of RELB mRNA] (PMID 32992648)
- [Cuprizone co-treated with the compound] results in decreased expression of RERGL protein (PMID 34122009)
- [the compound co-treated with moringin] results in increased expression of RHEB mRNA (PMID 30096889)
- the compound inhibits the reaction [TNF protein results in increased expression of RHOA mRNA] (PMID 31250491)
- the compound promotes the reaction [[Oxygen co-treated with Ozone] results in decreased expression of RHOA mRNA] (PMID 32992648)
- [Oxygen co-treated with Ozone] promotes the reaction [the compound results in decreased expression of RHOA mRNA] (PMID 32992648)
- [the compound co-treated with moringin] results in decreased expression of RHOD mRNA (PMID 30096889)
- [the compound co-treated with moringin] results in increased expression of RICTOR mRNA (PMID 30096889)
- [the compound co-treated with moringin] results in decreased expression of RIPK1 mRNA (PMID 30096889)
- [Dronabinol co-treated with the compound] results in increased expression of RN7SK mRNA (PMID 26504004)
- [Dronabinol co-treated with the compound] results in increased expression of RND3 mRNA (PMID 26504004)
- [the compound co-treated with moringin] results in increased expression of ROCK1 mRNA (PMID 30096889)
- [the compound co-treated with moringin] results in decreased expression of ROCK2 mRNA (PMID 30096889)
- [the compound co-treated with moringin] results in decreased expression of RPAIN mRNA (PMID 30096889)
- [Cuprizone co-treated with the compound] results in decreased expression of RPL7 protein (PMID 34122009)
- [the compound co-treated with moringin] results in increased expression of RPS6 mRNA (PMID 30096889)
- [the compound co-treated with moringin] results in decreased expression of RPS6KA3 mRNA (PMID 30096889)
- [the compound co-treated with moringin] results in decreased expression of RPS6KB1 mRNA (PMID 30096889)
- [the compound co-treated with moringin] results in increased expression of RPS6KB2 mRNA (PMID 30096889)
- [the compound co-treated with moringin] results in increased expression of RPS7 mRNA (PMID 30096889)
- [the compound co-treated with moringin] results in increased expression of SDCBP mRNA (PMID 30096889)
- the compound inhibits the reaction [TNF protein results in increased expression of SERPINE1 mRNA] (PMID 31250491)
- SERPINE1 protein results in increased susceptibility to the compound (PMID 20668920)
- TRPV1 protein promotes the reaction [the compound results in decreased secretion of SERPINE1 protein] (PMID 20668920)
- [Dronabinol co-treated with the compound] results in increased expression of SESN2 mRNA (PMID 26504004)
- [the compound co-treated with moringin] results in increased expression of SGK1 mRNA (PMID 30096889)
- [Cuprizone co-treated with the compound] results in decreased expression of SH3PXD2B protein (PMID 34122009)
- [Cuprizone co-treated with the compound] results in decreased expression of SKP1 protein (PMID 34122009)
- [Cuprizone co-treated with the compound] results in increased expression of SLC3A2 protein (PMID 34122009)
- [the compound co-treated with moringin] results in decreased expression of SOS1 mRNA (PMID 30096889)
- [Oxygen co-treated with Ozone co-treated with the compound] results in decreased expression of SOS1 mRNA (PMID 32992648)
- [the compound co-treated with moringin] results in decreased expression of SOS2 mRNA (PMID 30096889)
- [Cuprizone co-treated with the compound] results in decreased expression of SPAG7 protein (PMID 34122009)
- Camptothecin inhibits the reaction [the compound results in increased expression of SQSTM1 mRNA] (PMID 34302491)
- [Dronabinol co-treated with the compound] results in decreased expression of SQSTM1 protein (PMID 27769052)
- Dronabinol promotes the reaction [the compound results in decreased expression of SQSTM1 protein] (PMID 27769052)
- [the compound co-treated with moringin] results in decreased expression of STAT1 mRNA (PMID 30096889)
- AM 251 inhibits the reaction [the compound results in increased phosphorylation of STAT3 protein] (PMID 33817834)
- [the compound co-treated with Dronabinol] results in increased phosphorylation of STAT3 protein (PMID 37567336)
- [the compound co-treated with moringin] results in decreased expression of STAT3 mRNA (PMID 30096889)
- the compound inhibits the reaction [TNF protein results in increased expression of STAT3 mRNA] (PMID 31250491)
- [Cuprizone co-treated with the compound] results in decreased expression of STK26 protein (PMID 34122009)
- [Cuprizone co-treated with the compound] results in decreased expression of STMN1 protein (PMID 34122009)
- [Cuprizone co-treated with the compound] results in decreased expression of SUN1 protein (PMID 34122009)
- [Cuprizone co-treated with the compound] results in decreased expression of TAF1A protein (PMID 34122009)
- [Cuprizone co-treated with the compound] results in decreased expression of TARS1 protein (PMID 34122009)
- [Cuprizone co-treated with the compound] results in decreased expression of TBCB protein (PMID 34122009)
- [Cuprizone co-treated with the compound] results in decreased expression of TCERG1 protein (PMID 34122009)
- the compound inhibits the reaction [CpG ODN 2395 results in increased secretion of TGFB1 protein] (PMID 34740670)
- the compound inhibits the reaction [Lipopolysaccharides results in increased secretion of TGFB1 protein] (PMID 34740670)
- the compound inhibits the reaction [TGFB1 protein results in increased expression of VIM mRNA] (PMID 32049991)
- [Dronabinol co-treated with the compound] inhibits the reaction [TGFB1 protein results in increased expression of VIM mRNA] (PMID 32049991)
- [Cuprizone co-treated with the compound] results in decreased expression of TGOLN2 protein (PMID 34122009)
- [the compound co-treated with Dronabinol] results in increased expression of TIMP1 mRNA (PMID 37567336)
- [the compound co-treated with Dronabinol] results in increased expression of TIMP2 mRNA (PMID 37567336)
- [the compound co-treated with moringin] results in increased expression of TMX2 mRNA (PMID 30096889)
- the compound analog inhibits the reaction [Lipopolysaccharides results in increased secretion of TNF protein] (PMID 30796934)
- the compound inhibits the reaction [enterotoxin B, staphylococcal results in increased secretion of TNF protein] (PMID 32345916)
- the compound inhibits the reaction [Lipopolysaccharides results in increased secretion of TNF protein] (PMID 30796934, 32345916)
- the compound inhibits the reaction [TNF protein results in increased expression of TNF mRNA] (PMID 31250491, 31250491)
- the compound inhibits the reaction [TNF protein results in increased expression of TNFRSF11B mRNA] (PMID 31250491)
- the compound inhibits the reaction [TNF protein results in increased expression of WISP1 mRNA] (PMID 31250491)
- the compound promotes the reaction [Imiquimod results in increased secretion of TNF protein] (PMID 34740670)
- the compound promotes the reaction [Pam(3)CSK(4) peptide results in increased secretion of TNF protein] (PMID 34740670)
- [the compound co-treated with moringin] results in increased expression of TNFAIP3 mRNA (PMID 30096889)
- [the compound co-treated with moringin] results in increased expression of TNFRSF10A mRNA (PMID 30096889)
- [the compound co-treated with moringin] results in decreased expression of TNFRSF10B mRNA (PMID 30096889)
- [the compound co-treated with moringin] results in decreased expression of TNFRSF1A mRNA (PMID 30096889)
- the compound metabolite inhibits the reaction [TOP2A protein results in increased hydrolysis of Adenosine Triphosphate] (PMID 29272108)
- Dithiothreitol inhibits the reaction [the compound metabolite inhibits the reaction [TOP2A protein results in increased hydrolysis of Adenosine Triphosphate]] (PMID 29272108)
- the compound metabolite inhibits the reaction [TOP2B protein results in increased hydrolysis of Adenosine Triphosphate] (PMID 29272108)
- [the compound co-treated with moringin] results in decreased expression of TP53 mRNA (PMID 30096889)
- the compound inhibits the reaction [[Oxygen co-treated with Ozone] results in increased expression of TP53 mRNA] (PMID 32992648)
- the compound results in increased expression of and results in increased phosphorylation of and affects the localization of and results in increased activity of TP53 protein (PMID 36519830)
- [Oxygen co-treated with Ozone] inhibits the reaction [the compound results in increased expression of TP53 mRNA] (PMID 32992648)
- [the compound co-treated with moringin] results in decreased expression of TRADD mRNA (PMID 30096889)
- [Dronabinol co-treated with the compound] results in increased expression of TRIB3 mRNA (PMID 26504004)
- the compound inhibits the reaction [Capsaicin binds to TRPV1 protein] (PMID 11606325)
- the compound inhibits the reaction [[Capsaicin binds to TRPV1 protein] which results in increased uptake of Calcium] (PMID 11606325)
- the compound inhibits the reaction [resiniferatoxin binds to TRPV1 protein] (PMID 11606325)
- the compound inhibits the reaction [[resiniferatoxin binds to TRPV1 protein] which results in increased uptake of Calcium] (PMID 11606325)
- [the compound results in increased activity of TRPV1 protein] which results in increased uptake of Calcium (PMID 11606325, 31096838)
- capsazepine inhibits the reaction [the compound results in increased activity of TRPV1 protein] (PMID 11606325, 31096838)
- capsazepine inhibits the reaction [[the compound results in increased activity of TRPV1 protein] which results in increased uptake of Calcium] (PMID 11606325)
- [the compound results in increased activity of TRPV2 protein] which results in increased uptake of Calcium (PMID 31096838)
- [the compound co-treated with moringin] results in increased expression of TSC1 mRNA (PMID 30096889)
- [the compound co-treated with moringin] results in decreased expression of TSC2 mRNA (PMID 30096889)
- [Dronabinol co-treated with the compound] results in increased expression of TSC22D3 mRNA (PMID 26504004)
- [Cuprizone co-treated with the compound] results in decreased expression of TWF2 protein (PMID 34122009)
- 2-(2-amino-3-methoxyphenyl)-4H-1-benzopyran-4-one inhibits the reaction [the compound results in increased activity of TYR protein] (PMID 28601556)
- 2-(2-amino-3-methoxyphenyl)-4H-1-benzopyran-4-one inhibits the reaction [the compound results in increased expression of TYR mRNA] (PMID 28601556)
- the compound results in increased expression of and results in increased activity of TYR protein (PMID 28601556)
- SB 203580 inhibits the reaction [the compound results in increased activity of TYR protein] (PMID 28601556)
- SB 203580 inhibits the reaction [the compound results in increased expression of TYR mRNA] (PMID 28601556)
- 2-(2-amino-3-methoxyphenyl)-4H-1-benzopyran-4-one inhibits the reaction [the compound results in increased expression of TYRP1 mRNA] (PMID 28601556)
- SB 203580 inhibits the reaction [the compound results in increased expression of TYRP1 mRNA] (PMID 28601556)
- [the compound co-treated with moringin] results in increased expression of UBC mRNA (PMID 30096889)
- [the compound co-treated with moringin] results in increased expression of UBE2D1 mRNA (PMID 30096889)
- [Cuprizone co-treated with the compound] results in decreased expression of UBE2K protein (PMID 34122009)
- [Cuprizone co-treated with the compound] results in decreased expression of UCHL1 protein (PMID 34122009)
- [Cuprizone co-treated with the compound] results in decreased expression of UCHL3 protein (PMID 34122009)
- [the compound co-treated with moringin] results in decreased expression of ULK1 mRNA (PMID 30096889)
- [the compound co-treated with Dronabinol] results in decreased expression of VIM protein (PMID 37567336)
- [the compound co-treated with moringin] results in increased expression of VRK1 mRNA (PMID 30096889)
- [the compound co-treated with moringin] results in decreased expression of WNT5A mRNA (PMID 30096889)
- [Dronabinol co-treated with the compound] results in increased expression of XBP1 mRNA (PMID 26504004)
- benzyloxycarbonylleucyl-leucyl-leucine aldehyde inhibits the reaction [the compound results in decreased expression of XIAP protein] (PMID 31699976)
- benzyloxycarbonylleucyl-leucyl-leucine aldehyde promotes the reaction [the compound results in increased ubiquitination of XIAP protein] (PMID 31699976)
- [the compound co-treated with moringin] results in increased expression of XIAP mRNA (PMID 30096889)
- the compound promotes the reaction [benzyloxycarbonylleucyl-leucyl-leucine aldehyde results in increased ubiquitination of XIAP protein] (PMID 31699976)
- the compound results in decreased expression of and results in decreased stability of XIAP protein (PMID 31699976)
- [Cuprizone co-treated with the compound] results in decreased expression of XPO1 protein (PMID 34122009)
- [the compound co-treated with moringin] results in decreased expression of YWHAB mRNA (PMID 30096889)
- [the compound co-treated with moringin] results in increased expression of YWHAH mRNA (PMID 30096889)
- [Cuprizone co-treated with the compound] results in decreased expression of ZNF428 protein (PMID 34122009)

Effects on cell and tissue processes:
- the compound results in decreased actin cytoskeleton organization, in Sertoli Cells, Cells, Cultured (PMID 34871667)
- the compound results in decreased aerobic electron transport chain, in Monocytes, Cell Line, Tumor (PMID 28013001)
- the compound results in increased alkaline phosphatase activity, in Bone and Bones, Cell Line, Tumor (PMID 32656944)
- the compound results in increased apoptotic chromosome condensation, in Endometrium, Cell Line, Tumor (PMID 29441458)
- 2-chloro-5-nitrobenzanilide inhibits the reaction [the compound results in increased apoptotic DNA fragmentation], in Lung, Tumor Cells, Cultured (PMID 23220503)
- 2-chloro-5-nitrobenzanilide inhibits the reaction [the compound results in increased apoptotic DNA fragmentation], in Lung, Cell Line, Tumor (PMID 23220503)
- the compound results in increased apoptotic DNA fragmentation, in Lung, Tumor Cells, Cultured (PMID 23220503)
- the compound results in increased apoptotic DNA fragmentation, in Lung, Cell Line, Tumor (PMID 23220503)
- N-(2-cyclohexyloxy-4-nitrophenyl)methanesulfonamide inhibits the reaction [the compound results in increased apoptotic DNA fragmentation], in Lung, Tumor Cells, Cultured (PMID 23220503)
- N-(2-cyclohexyloxy-4-nitrophenyl)methanesulfonamide inhibits the reaction [the compound results in increased apoptotic DNA fragmentation], in Lung, Cell Line, Tumor (PMID 23220503)
- PPARG mutant form inhibits the reaction [the compound results in increased apoptotic DNA fragmentation], in Lung, Cell Line, Tumor (PMID 23220503)
- PTGS2 mutant form inhibits the reaction [the compound results in increased apoptotic DNA fragmentation], in Lung, Cell Line, Tumor (PMID 23220503)
- the compound results in increased apoptotic process, in Hep G2 Cells (PMID 30341733)
- the compound results in increased apoptotic process, in Epithelial Cells, Cell Line, Tumor (PMID 33244087)
- the compound results in increased apoptotic process, in Pancreatic Ducts, Cell Line, Tumor (PMID 32992648)

Compound: Cannabidiol (MeSH D002185)
